Equation: 3-hydroxycyclohexanone + A = cyclohexane-1,3-dione + AH2
Left side:
- 3-hydroxycyclohexanone: CHEBI:17611; formula C6H10O2, charge 0; SMILES O=C1CCCC(O)C1
- A [hydrogen acceptor]: CHEBI:13193; formula R, charge 0; SMILES *
Right side:
- cyclohexane-1,3-dione: CHEBI:17766; formula C6H8O2, charge 0; SMILES O=C1CCCC(=O)C1
- AH2 [hydrogen donor]: CHEBI:17499; formula H2R, charge 0; SMILES [H]*[H]
Reaction SMILES (left to right): O=C1CCCC(O)C1.*>>O=C1CCCC(=O)C1.[H]*[H]
Status: approved, chemically balanced.

Literature: PMID:2505723

Enzyme classification: EC 1.1.99.26, 3-hydroxycyclohexanone dehydrogenase
Gene Ontology function: GO:0047564 3-hydroxycyclohexanone dehydrogenase activity
Cross-references: MetaCyc 3-HYDROXYCYCLOHEXANONE-DEHYDROGENASE-RXN; KEGG R03212
Rhea entry RHEA:15905.
